Candidate Homo sapiens genes, from OCR of the figure and alias matching: OPA1, MFN2, FIS1, PINK1, EIF2A, ATF4, BAX, TNF, ATG12, ATG5, ATG7, ULK1, PAX7, SMAD2, SMAD3, IGF1, TSC1, TSC2, MTOR

Caption: Potential cellular mechanisms of skeletal muscle deconditioning in breast cancer patients. Through the analysis of clinical and pre-clinical studies related to all cancer’s types, several different pathways may be implicated in skeletal muscle deconditioning in breast cancer patients. Both the cancer per se and its treatment lead to increased levels of inflammatory cytokines and Myostatin/Activin A pathways (in orange), consequently decreasing protein synthesis (in blue) and increasing pathways implicated in protein breakdown (in green). The activation of the autophagy-lysosomal system needs to be elucidated as an increase in autophagosomes formation has been consistently found as well as increased levels of p62, suggesting that lysosome activity might be disrupted in cancer cachexia, leading to no change in autophagy flux (green dotted line). The combination of high levels of inflammatory cytokines, ROS and mitochondrial altered dynamics, biogenesis and function (in purple) would also lead to increased protein breakdown and apoptosis. On the other hand, it would also lead to high levels of endoplasmic reticulum stress, resulting in an increase in the UPR system (in brown) and consequently protein breakdown. The involvement of the PERK/eiF2α/ATF4 pathway, known to be implicated in non-cancer models of muscle atrophy, needs to be clarified, as it might surprisingly be necessary to counteract muscle atrophy in cancer-related models of muscle atrophy (brown dotted line). Moreover, different studies also highlighted a reduction in the number of satellite cells (SCs), their capacity to differentiate and skeletal muscle capacity to regenerate, emphasizing that cancer-related muscle atrophy may also result from muscle altered repair/regrowth (in red). Finally, increased presence of fibro-adipogenic progenitors might also be implicated in muscle deconditioning as they are implicated in both IL-6-mediated muscle atrophy (in non-cancer models of muscle atrophy) and Intermuscular adipose tissue development (in gray). Altogether, these cellular mechanisms might play an important role in breast cancer-related skeletal muscle deconditioning and clearly need to be further investigated through clinical studies using muscle biopsies. MAM, mitochondria-associated ER membranes.
Paper: Skeletal Muscle Deconditioning in Breast Cancer Patients Undergoing Chemotherapy: Current Knowledge and Insights From Other Cancers. Joris Mallard, et al. Front Cell Dev Biol. 2021;9:719643. PMC8476809, F2
Pathway figure: Skeletal Muscle Deconditioning in Breast Cancer Patients Undergoing Chemotherapy: Current Knowledge and Insights From Other Cancers
